Class: nuclear hormone receptor

Members:
Testicular receptor 2: NR2C1 (nuclear receptor subfamily 2 group C member 1)
Testicular receptor 4: NR2C2 (nuclear receptor subfamily 2 group C member 2)

Target family: 2C. Testicular receptors